Organism: Rattus norvegicus
Source: CORUM
Purification: coimmunoprecipitation
Reference: PMID 26692764

Subunits (4):
- Cd44 (CD44 molecule): CD44 antigen
- Ezr (ezrin): Ezrin
- Msn (moesin): Moesin
- Nf2 (NF2, moesin-ezrin-radixin like (MERLIN) tumor suppressor): Merlin

Complex: Merlin-ERM-moesin-CD44 complex
Synonyms: Cd44-Ezr-Msn-Nf2 complex
Functions: regulation of cell growth
